L-histidine degradation into L-glutamate in Allostigmatella aurantiaca (Stigmatella aurantiaca)

Class: Amino-acid degradation

Sub-pathway: N-formimidoyl-L-glutamate from L-histidine
Step 1 of 3: Histidine ammonia-lyase, gene hutH, UniProt Q93TX3, EC 4.3.1.3
  L-histidine = trans-urocanate + NH4(+) [RHEA:21232]
  Location: Cytoplasm
  Evidence for the pathway: by sequence model
